Reaction: 1,2-Diacyl-sn-glycerol(14:0/20:5(5Z,8Z,11Z,14Z,17Z)) + Phosphatidylcholine(22:6(4Z,7Z,10Z,13Z,16Z,19Z)/14:0) = 1-22:6(4Z,7Z,10Z,13Z,16Z,19Z)-2-lysophosphatidylcholine + Triacylglycerol (14:0/20:5(5Z,8Z,11Z,14Z,17Z)/14:0)
Not balanced or not checked.

The same reaction in each source database:
- BiGG: 1-22:6(4Z,7Z,10Z,13Z,16Z,19Z)-2-lysophosphatidylcholine + Triacylglycerol (14:0/20:5(5Z,8Z,11Z,14Z,17Z)/14:0) = 1,2-Diacyl-sn-glycerol(14:0/20:5(5Z,8Z,11Z,14Z,17Z)) + Phosphatidylcholine(22:6(4Z,7Z,10Z,13Z,16Z,19Z)/14:0)

Names: Phospholipid: diacylglycerol acyltransferase (14:0/20:5(5Z,8Z,11Z,14Z,17Z)/14:0)

Source identifiers: BiGG PLDAGAT_MYRS_EPA_MYRS_PC_7_c
MetaNetX MNXR161698
